Ortholog: GntR family transcriptional regulator, frlABCD operon transcriptional regulator
KEGG ortholog K10711
Symbol: frlR

[Functional classification]
* KEGG Orthology (KO) > Brite Hierarchies > Protein families: genetic information processing > Transcription factors
* Transcription factors > Prokaryotic type > Helix-turn-helix > GntR family

[Genes in model organisms]
* Escherichia coli K-12 MG1655: frlR
* Bacillus subtilis subsp. subtilis 168: frlR

[Cross-references]
* COG: COG2188

[References]
* Wiame E et al. Identification of a pathway for the utilization of the Amadori product fructoselysine in Escherichia coli. J Biol Chem 277:42523-9 (2002) doi:10.1074/jbc.M200863200
